Organism: Mus musculus

Ligands in cell-cell communication lists:
F7 (Coagulation factor VII): listed by Baccin 2020, Cain 2020, CellTalkDB, ConnectomeDB2025, LIANA mouse consensus, NicheNet v1, Skelly 2018; inferred from the human pair; secreted ligand; curators' verdict: not expressed; PMID 31412737, 9925787, 12787023
Plg (Plasminogen): listed by Baccin 2020, Cain 2020, ConnectomeDB2025, LIANA mouse consensus, NicheNet v1, Skelly 2018; inferred from the human pair; predicted; secreted ligand; curators' verdict: not expressed; PMID 9490681
Tfpi (Tissue factor pathway inhibitor): listed by Cain 2020, CellTalkDB, LIANA mouse consensus, NicheNet v1, Skelly 2018; predicted; PMID 22197177
F10 (Coagulation factor X): listed by Baccin 2020, Cain 2020, LIANA mouse consensus, Skelly 2018; secreted ligand; curators' verdict: irrelevant; PMID 8702971
Il6 (Interleukin-6): listed by Cain 2020, LIANA mouse consensus, Skelly 2018
F9 (Coagulation factor IX): listed by NicheNet v1; predicted

Receptor: F3
Protein name: Tissue factor